Organism: Homo sapiens
Source: HGNC, mainclass

Members (77):
- AK7, ANK2, ANKRD28, ATP2B3, CCDC180, CCDC39, CCDC40, CCDC65, CDKL5, CEP104, CFAP100, CFAP126, CFAP157, CFAP161, CFAP20, CFAP206, CFAP221, CFAP298, CFAP299, CFAP300, CFAP36, CFAP43, CFAP44, CFAP45, CFAP46, CFAP47, CFAP52, CFAP53, CFAP54, CFAP57, CFAP58, CFAP61, CFAP65, CFAP69, CFAP70, CFAP73, CFAP74, CFAP77, CFAP97, CFAP99, CLUAP1, COP1, CTCF, DLEC1, DRC3, DRC7, DYNC2I1, DYNC2I2, EDF1, EFCAB2
- EFHB, ENKUR, FBXL13, GOLGA8A, IFT46, IQCD, IQCG, ITPR2, LRGUK, LRRC72, MMAB, NME7, NPHP3, PPIP5K2, PPP1R11, PPP4R4, PTRH2, RASSF7, SPAG6, SPATA17, SPATA4, TNNC2, UBA1, WBP11, WDR5, WDR93, WRNIP1

Category: Cilia and flagella associated